MNXR148230: carbonyl reductase (NADPH)

Reaction: H(+) (MNXM1) + a ketone (MNXM736416) + NADPH (MNXM738702) = NADP(+) (MNXM5) + a secondary alcohol (MNXM728685)
Mass and charge balanced.
EC numbers: 1.1.1.184 (carbonyl reductase (NADPH))

The same reaction in each source database:
- MetaCyc CARBONYL-REDUCTASE-NADPH-RXN: a secondary alcohol + NADP+ = a ketone + NADPH + H+
